Text mining of the figure suggests these Homo sapiens genes: MAP4K3, MAP4K4, MAP4K1, MAP4K2, MST1, SAV1, LATS1, LATS2, MOB1A, MOB1B, CDK1, VGLL4

Caption: Schematic of the core elements of the mammalian Hippo signaling pathway. The core Hippo pathway kinases (TAO1-3, MST1/2, MAP4K1-4, 6, 7, LATS1/2, and NDR1/2), plus the adaptor proteins (SAV1 and MOB1A/B), function to inhibit the activity of the transcriptional co-activators YAP and TAZ/WWTR1 by phosphorylation at critical serine residues that results in cytoplasmic retention and/or protein degradation. When active, YAP and TAZ bind to TEAD transcription factors to regulate proliferative, metabolic and anabolic gene expression. YAP-TEAD signaling is limited by competitive interaction with VGLL-4. During mitosis, YAP activity can be enhanced by phosphorylation by CDK1. Elements inhibitory to YAP and TAZ activity are shown in green; elements that active/enhance YAP and TAZ activity are shown in blue.
Paper: Regulation of Tissue Growth by the Mammalian Hippo Signaling Pathway. Kevin I. Watt, et al. Front Physiol. 2017;8:942. PMC5705614, Figure 1
Pathway figure: The core elements of the mammalian Hippo signaling pathway
